Agpat6, 1-acylglycerol-3-phosphate O-acyltransferase 6 (lysophosphatidic acid acyltransferase, zeta) (Mus musculus)
============================================================

Lipid-related gene in the LIPID MAPS Proteome Database (LMP004196). Gene ID 102247. UniProt Q8K2C8.

Synonyms: AU041707; AW545732; GPAT4; Tsarg7
Alternate names: glycerol-3-phosphate acyltransferase 6; 1-AGPAT 6; LPAAT-zeta; 1-AGP acyltransferase 6; glycerol-3-phosphate acyltransferase 4; lysophosphatidic acid acyltransferase zeta; putative lysophosphatidic acid acyltransferase; acyl-CoA:glycerol-3-phosphate acyltransferase 4; testis spermatogenesis apoptosis-related protein 7
Map Location: 8 A2 8
EC Number: 2.3.1.15
Catalytic Activity: Acyl-CoA + sn-glycerol 3-phosphate = CoA + 1- acyl-sn-glycerol 3-phosphate.
Function: Esterifies acyl-group from acyl-ACP to the sn-1 position of glycerol-3-phosphate, an essential step in glycerolipid biosynthesis. Active against both saturated and unsaturated long- chain fatty acyl-CoAs (By similarity). {ECO:0000250}.
Pathway: Phospholipid metabolism; CDP-diacylglycerol biosynthesis; CDP-diacylglycerol from sn-glycerol 3-phosphate: step 1/3.
Similarity: Belongs to the 1-acyl-sn-glycerol-3-phosphate acyltransferase family. {ECO:0000305}.
Subcellular Location: Endoplasmic reticulum membrane {ECO:0000250}; Multi-pass membrane protein {ECO:0000250}.
KEGG pathways: Glycerolipid metabolism; Glycerophospholipid metabolism
Reactome pathways: Synthesis of PA
GO function: glycerol-3-phosphate O-acyltransferase activity (IMP)
GO process: acyl-CoA metabolic process (IEA); CDP-diacylglycerol biosynthetic process (IEA); diacylglycerol metabolic process (IMP); fatty acid metabolic process (IMP); glandular epithelial cell maturation (IMP); lactation (IMP); lipid biosynthetic process (IMP); mammary gland development (IMP); phosphatidylcholine biosynthetic process (IEA); regulation of multicellular organism growth (IMP); triglyceride biosynthetic process (IMP); triglyceride metabolic process (IMP)
GO component: endoplasmic reticulum (IDA); integral component of endoplasmic reticulum membrane (NAS)
Domains: Phospholipid/glycerol acyltransferase